GFPT1-mediated MTOR signaling pathway affected by glucose and fructose in a pTr cell line
Functional roles of fructose. Jinyoung Kim, et al. Proc Natl Acad Sci U S A. 2012 Jun 19;109(25):E1619-E1628. PMC3382482, Fig. P1

Schematic diagram of the GFPT1-mediated MTOR signaling pathway affected by glucose and fructose in a pTr cell line. Fructose stimulates GFPT1 in the hexosamine biosynthesis pathway and activates MTOR-RPS6K and MTOR-EIF4EBP1 signal transduction cascades, which stimulate pTr cell proliferation and protein synthesis. AKT1, protooncogenic protein kinase Akt; EIF4EBP1, eukaryotic translation initiation factor 4E-binding protein 1; Fru, fructose; Glc, glucose; Fru-1P, fructose-6-phosphate, Fructose-6P; GlcN-6P, N-acetylglucosamine-6-phosphate; GFPT1, glutamine-fructose-6-phosphate transaminase 1; Glc-6P, glucose-6-phosphate; GLUT, glucose/fructose transporter; MAPK/ERK, mitogen-activated protein kinase/extracellular signal-regulated kinase; MTORC1, mechanistic target of rapamycin for cell proliferation and mRNA translation; RPS6, ribosomal protein S6; RPS6K, ribosomal protein S6K; TSC2, tuberous sclerosis 2; UDP-GlcNAC, UDP-N-acetylglucosamine.

Candidate Homo sapiens genes, from OCR of the figure and alias matching: AKT1, GFPT1, TSC2, MTOR, EIF4EBP1, RPS6
